Category: Diamond-Blackfan anemia
Organism: Homo sapiens
Source: UniProt keyword, keyword

Members (20):
HEATR3, RPL11, RPL15, RPL18, RPL26, RPL27, RPL35, RPL35A, RPL5, RPS10, RPS15A, RPS17, RPS19, RPS24, RPS26, RPS27, RPS28, RPS29, RPS7, TSR2